2,4,6-Trichlorophenol + FADH2 + Oxygen <=> 2-Chloro-6-hydroxy-1,4-benzoquinone + 2 Cl- + FAD
KEGG reaction R13143

[Equation]
2,4,6-Trichlorophenol + FADH2 + Oxygen <=> 2-Chloro-6-hydroxy-1,4-benzoquinone + 2 Cl- + FAD

[Compounds]
* Oxygen (C00007, O2)
* FAD (C00016, C27H33N9O15P2)
* Cl- (C00698, Cl)
* FADH2 (C01352, C27H35N9O15P2)
* 2,4,6-Trichlorophenol (C07098, C6H3Cl3O)
* 2-Chloro-6-hydroxy-1,4-benzoquinone (C22290, C6H3ClO3)

[Enzymes]
* 2,4,6-trichlorophenol monooxygenase (EC 1.14.14.173)

[Comment]
* two-step reaction (see R05449+R13142)
